Organism: Mus musculus
Source: CORUM 5.0

Subunits:
1. Nr1h2
2. Rxrb

Complex: Nr1h2-Rxrb complex